MNXR145700: magnesium protoporphyrin IX methyltransferase

Reaction: S-adenosyl-L-homocysteine (MNXM1102167) + magnesium-protoporphyrin IX 13-monomethyl ester (MNXM741293) = S-adenosyl-L-methionine (MNXM1363767) + Mg-protoporphyrin IX (MNXM732752)
Mass and charge balanced.
EC numbers: 2.1.1.11 (magnesium protoporphyrin IX methyltransferase)

The same reaction in each source database:
- MetaCyc RXN-MG-PROTOPORPHYRIN-METHYLESTER-SYN: S-adenosyl-L-methionine + Mg-protoporphyrin IX => S-adenosyl-L-homocysteine + magnesium-protoporphyrin IX 13-monomethyl ester
